Regulon: NiaR regulon
Organism: Bacillus clausii KSM-K16
Source: RegPrecise 3
Regulator type: Transcription factor
Regulation mode: repressor
Size: 6 genes in 3 operons
Method: comparative genomics reconstruction; positions are relative to the first gene's start codon
Biological process: NAD biosynthesis
Effector: Niacin
Regulator family: NiaR
Regulator locus tag: ABC1545
Regulog: NiaR - Bacillales

Regulated operons:
Operon nifS-niaR
  Site: TACAGTTGTCTTGTCACCTATA at -73 (score 6.1)
  nifS (ABC1546): Cysteine desulfurase (EC 2.8.1.7)
  niaR (ABC1545): NAD biosynthesis transcription regulator, HTH_11 family
Operon nadB-nadC-nadA
  Site: TATAGGTGACAAGACAACTGTA at -36 (score 6.1)
  nadB (ABC1547): L-aspartate oxidase (EC 1.4.3.16)
  nadC (ABC1548): Probable nicotinate-nucleotide pyrophosphorylase [carboxylating] (EC 2.4.2.19)
  nadA (ABC1549): Quinolinate synthetase (EC 4.1.99.-)
Operon niaY
  Site: AAAAAGTGTCTTGTCACATGAA at -76 (score 5)
  niaY (ABC2773): Predicted nicotinate-regulated transporter NiaY
